TAS2R8 (Homo sapiens): relations recorded in Comparative Toxicogenomics Database
Gene-to-gene relations here were derived automatically, often by joining two papers through a shared chemical. They need not mean that one gene acts on the other.

TAS2R8 is affected by CGP 52608 [PMID 28238834]; benzo[a]pyrene [PMID 27901495]; crocidolite asbestos [PMID 17331233]; paracetamol [PMID 26690555]; perfluorononanoic acid [PMID 25812627]; perfluorooctanoic acid [PMID 25812627].
TAS2R8 is in a complex with RORA.